An enzyme

Reaction:
- Has a virtual requirement for Arg in the P1 position and a slightly less stringent preference for this residue in the P1' position, which can also contain Lys, Gly or Val.

Name of this enzyme: omptin
EC 3.4.23.49
Class: Hydrolases > Acting on peptide bonds (peptidases) > Aspartic endopeptidases
Also called: protease VII; protease A; gene ompT proteins; ompT protease; protein a; Pla; OmpT

Comment:
- A product of the ompT gene of Escherichia coli, and associated with the outer membrane. Omptin shows a preference for cleavage between consecutive basic amino acids, but is capable of cleavage when P1' is a non-basic residue [5,7]. Belongs in peptidase family A26.

Orthologs:
- omptin (ompT, K01355): E. coli ompT

History:
- EC 3.4.23.49 created 1993 as EC 3.4.21.87, transferred 2006 to EC 3.4.23.49

References:
- Grodberg J et al. Complete nucleotide sequence and deduced amino acid sequence of the ompT gene of Escherichia coli K-12. Nucleic Acids Res 16:1209 (1988) PMID:3278297
- Sugimura K and Nishihara T. Purification, characterization, and primary structure of Escherichia coli protease VII with specificity for paired basic residues: identity of protease VII and OmpT. J Bacteriol 170:5625-32 (1988) PMID:3056908
- Hanke C et al. Processing by OmpT of fusion proteins carrying the HlyA transport signal during secretion by the Escherichia coli hemolysin transport system. Mol Gen Genet 233:42-8 (1992) PMID:1603076
- Dekker N. Omptin. In: Barrett AJ, Rawlings ND, Woessner JF (eds). Handbook of Proteolytic Enzymes. 2nd ed. London: Elsevier; 2004. p. 212-216.
- Vandeputte-Rutten L et al. Crystal structure of the outer membrane protease OmpT from Escherichia coli suggests a novel catalytic site. EMBO J 20:5033-9 (2001) PMID:11566868
- Kramer RA et al. Identification of essential acidic residues of outer membrane protease OmpT supports a novel active site. FEBS Lett 505:426-30 (2001) PMID:11576541
- McCarter JD et al. Substrate specificity of the Escherichia coli outer membrane protease OmpT. J Bacteriol 186:5919-25 (2004) PMID:15317797
